SLC5A10 (Homo sapiens): relations recorded in Recon X
Pathway Commons derived these pairs by rule from the database's reactions. Any PMIDs belong to those reactions, and may not test the pair.

SLC5A10 catalyses a step that follows the step catalysed by AMY1A [PMID 385176, 890964, 1372904, 1415574, 7537337, 7789985 and 6 more]; AMY1B [PMID 385176, 890964, 1372904, 1415574, 7537337, 7789985 and 6 more]; AMY1C [PMID 385176, 890964, 1372904, 1415574, 7537337, 7789985 and 6 more]; AMY2A [PMID 385176, 890964, 1372904, 1415574, 7537337, 7789985 and 6 more]; AMY2B [PMID 385176, 890964, 1372904, 1415574, 7537337, 7789985 and 6 more]; ATP1A1 [PMID 1372904, 1415574, 2430951, 2477373, 2559024, 2838329 and 20 more]; ATP1A2 [PMID 1372904, 1415574, 2430951, 2477373, 2559024, 2838329 and 20 more]; ATP1A3 [PMID 1372904, 1415574, 2430951, 2477373, 2559024, 2838329 and 20 more]; ATP1A4 [PMID 1372904, 1415574, 2430951, 2477373, 2559024, 2838329 and 20 more]; ATP1B1 [PMID 1372904, 1415574, 2430951, 2477373, 2559024, 2838329 and 20 more]; ATP1B2 [PMID 1372904, 1415574, 2430951, 2477373, 2559024, 2838329 and 20 more]; ATP1B3 [PMID 1372904, 1415574, 2430951, 2477373, 2559024, 2838329 and 20 more]; ATP1B4 [PMID 1372904, 1415574, 7537337, 7789985, 8282810, 8833915 and 6 more]; CLTRN [PMID 1372904, 1415574, 7537337, 7789985, 8282810, 11133510 and 8 more]; FASN [PMID 1372904, 1415574, 3109378, 7537337, 7789985, 8282810 and 4 more]; GANC [PMID 1372904, 1415574, 7018580, 7537337, 7789985, 8282810 and 5 more]; GBA1 [PMID 1372904, 1415574, 7537337, 7789985, 8282810, 11133510 and 4 more]; LCT [PMID 1372904, 1415574, 5774109, 7537337, 7789985, 8282810 and 4 more]; LYZL1 [PMID 385176, 890964, 1372904, 1415574, 7537337, 7789985 and 6 more]; MGAM [PMID 1372904, 1415574, 1560017, 3143729, 7537337, 7789985 and 5 more]; PGGHG [PMID 1372904, 1415574, 7537337, 7789985, 8282810, 11133510 and 3 more]; PYGB [PMID 1372904, 1415574, 3346228, 7537337, 7789985, 8282810 and 4 more]; PYGL [PMID 1372904, 1415574, 3346228, 7537337, 7789985, 8282810 and 4 more]; PYGM [PMID 1372904, 1415574, 3346228, 7537337, 7789985, 8282810 and 4 more]; RRM1 [PMID 1324004, 1372904, 1415574, 2206910, 7537337, 7789985 and 11 more].
SLC5A10 catalyses a step that follows the step catalysed by RRM2 [PMID 1324004, 1372904, 1415574, 2206910, 7537337, 7789985 and 11 more]; RRM2B [PMID 1324004, 1372904, 1415574, 2206910, 7537337, 7789985 and 11 more]; SI [PMID 1372904, 1415574, 1560017, 3143729, 7537337, 7789985 and 5 more]; SLC10A2 [PMID 1372904, 1415574, 6469982, 7537337, 7592981, 7789985 and 9 more]; SLC12A1 [PMID 1372904, 1415574, 7537337, 7629105, 7789985, 8282810 and 8 more]; SLC12A3 [PMID 1372904, 1415574, 7537337, 7789985, 8282810, 8528245 and 7 more]; SLC13A1 [PMID 1372904, 1415574, 7537337, 7789985, 8282810, 10811962 and 5 more]; SLC13A2 [PMID 1372904, 1415574, 7537337, 7789985, 8282810, 8946005 and 7 more]; SLC13A3 [PMID 1372904, 1415574, 7537337, 7789985, 8282810, 10099705 and 5 more]; SLC13A4 [PMID 1372904, 1415574, 7537337, 7789985, 8282810, 10535998 and 5 more]; SLC13A5 [PMID 1372904, 1415574, 7537337, 7789985, 8282810, 8946005 and 7 more]; SLC17A1 [PMID 1372904, 1415574, 7537337, 7789985, 8282810, 8815811 and 7 more]; SLC17A2 [PMID 1372904, 1415574, 7537337, 7789985, 8282810, 8815811 and 7 more]; SLC17A3 [PMID 1372904, 1415574, 7537337, 7789985, 8282810, 8815811 and 7 more]; SLC17A4 [PMID 1372904, 1415574, 7537337, 7789985, 8282810, 8815811 and 7 more]; SLC1A1 [PMID 1372904, 1415574, 7537337, 7789985, 8282810, 11133510 and 4 more]; SLC1A2 [PMID 1372904, 1415574, 7537337, 7789985, 8282810, 11133510 and 4 more]; SLC1A4 [PMID 1372904, 1415574, 7537337, 7789985, 8282810, 11133510 and 6 more]; SLC1A5 [PMID 1372904, 1415574, 7537337, 7789985, 8282810, 11133510 and 4 more]; SLC1A6 [PMID 1372904, 1415574, 7537337, 7789985, 8282810, 11133510 and 4 more]; SLC1A7 [PMID 1372904, 1415574, 7537337, 7789985, 8282810, 11133510 and 4 more]; SLC20A1 [PMID 1372904, 1415574, 7537337, 7789985, 8282810, 8815811 and 7 more]; SLC22A5 [PMID 1372904, 1415574, 7537337, 7789985, 8282810, 10747860 and 10 more]; SLC23A1 [PMID 1372904, 1415574, 7537337, 7789985, 8282810, 10471399 and 11 more]; SLC24A2 [PMID 1372904, 1415574, 7537337, 7789985, 8282810, 9478004 and 9 more].
SLC5A10 catalyses a step that follows the step catalysed by SLC24A3 [PMID 1372904, 1415574, 7537337, 7789985, 8282810, 9478004 and 9 more]; SLC25A20 [PMID 1372904, 1415574, 7537337, 7789985, 8282810, 10823827 and 4 more]; SLC27A2 [PMID 1372904, 1415574, 7537337, 7789985, 8282810, 10479480 and 6 more]; SLC27A3 [PMID 1372904, 1415574, 7537337, 7789985, 8282810, 9878842 and 6 more]; SLC27A4 [PMID 1372904, 1415574, 7537337, 7789985, 8282810, 9878842 and 6 more]; SLC27A5 [PMID 1372904, 1415574, 7537337, 7789985, 8282810, 10479480 and 6 more]; SLC28A2 [PMID 1372904, 1415574, 7537337, 7789985, 8282810, 11133510 and 4 more]; SLC28A3 [PMID 1372904, 1415574, 7537337, 7789985, 8282810, 11133510 and 4 more]; SLC2A1 [PMID 1372904, 1415574, 1701966, 2182619, 2656669, 3103217 and 33 more]; SLC2A10 [PMID 1372904, 1415574, 1701966, 2182619, 2656669, 3103217 and 32 more]; SLC2A11 [PMID 1372904, 1415574, 1701966, 2182619, 2656669, 3103217 and 32 more]; SLC2A12 [PMID 1372904, 1415574, 1701966, 2182619, 2656669, 3103217 and 32 more]; SLC2A14 [PMID 1372904, 1415574, 1701966, 2182619, 2656669, 3103217 and 32 more]; SLC2A2 [PMID 1372904, 1415574, 1701966, 2182619, 2656669, 3103217 and 32 more]; SLC2A3 [PMID 1372904, 1415574, 1701966, 2182619, 2656669, 3103217 and 32 more]; SLC2A4 [PMID 1372904, 1415574, 1701966, 2182619, 2656669, 3103217 and 32 more]; SLC2A6 [PMID 1372904, 1415574, 1701966, 2182619, 2656669, 3103217 and 32 more]; SLC2A7 [PMID 1372904, 1415574, 1701966, 2182619, 2656669, 3103217 and 32 more]; SLC2A8 [PMID 1372904, 1415574, 1701966, 2182619, 2656669, 3103217 and 32 more]; SLC2A9 [PMID 1372904, 1415574, 1701966, 2182619, 2656669, 3103217 and 32 more]; SLC34A2 [PMID 1372904, 1415574, 7537337, 7789985, 8282810, 8815811 and 7 more]; SLC34A3 [PMID 1372904, 1415574, 7537337, 7789985, 8282810, 8815811 and 7 more]; SLC38A1 [PMID 1348489, 1372904, 1376926, 1415574, 7534987, 7537337 and 18 more]; SLC38A2 [PMID 1348489, 1372904, 1415574, 7534987, 7537337, 7789985 and 16 more]; SLC38A3 [PMID 1372904, 1415574, 7537337, 7789985, 8282810, 10823827 and 6 more].
SLC5A10 catalyses a step that follows the step catalysed by SLC38A4 [PMID 1348489, 1372904, 1376926, 1415574, 7534987, 7537337 and 18 more]; SLC38A5 [PMID 1372904, 1415574, 7537337, 7789985, 8282810, 10823827 and 6 more]; SLC3A1 [PMID 1372904, 1415574, 7537337, 7789985, 8282810, 11133510 and 4 more]; SLC3A2 [PMID 1348489, 1372904, 1376926, 1415574, 7534987, 7537337 and 18 more]; SLC4A10 [PMID 1372904, 1415574, 7537337, 7789985, 8282810, 11133510 and 4 more]; SLC4A7 [PMID 1372904, 1415574, 7537337, 7789985, 8282810, 9235899 and 16 more]; SLC4A8 [PMID 1372904, 1415574, 7537337, 7789985, 8282810, 11133510 and 4 more]; SLC5A1 [PMID 1372904, 1415574, 2490366, 7537337, 7789985, 8063771 and 14 more]; SLC5A11 [PMID 1372904, 1415574, 7537337, 7789985, 8282810, 11133510 and 5 more]; SLC5A3 [PMID 1372904, 1415574, 2490366, 7537337, 7789985, 8063771 and 14 more]; SLC5A5 [PMID 1372904, 1415574, 2490366, 7537337, 7789985, 8063771 and 12 more]; SLC5A7 [PMID 1372904, 1415574, 7537337, 7789985, 8282810, 11027560 and 6 more]; SLC5A9 [PMID 1372904, 1415574, 7537337, 7789985, 8282810, 11133510 and 4 more]; SLC6A1 [PMID 1372904, 1415574, 7537337, 7789985, 8282810, 11133510 and 4 more]; SLC6A11 [PMID 1372904, 1415574, 7537337, 7789985, 8282810, 11133510 and 4 more]; SLC6A12 [PMID 1372904, 1415574, 7537337, 7789985, 8282810, 11133510 and 4 more]; SLC6A13 [PMID 1372904, 1415574, 7537337, 7789985, 8282810, 11133510 and 4 more]; SLC6A14 [PMID 1348489, 1372904, 1376926, 1415574, 7534987, 7537337 and 21 more]; SLC6A2 [PMID 1372904, 1415574, 7537337, 7789985, 8282810, 11133510 and 4 more]; SLC6A20 [PMID 1372904, 1415574, 7537337, 7789985, 8282810, 11133510 and 8 more]; SLC6A3 [PMID 1372904, 1415574, 7537337, 7789985, 8282810, 11133510 and 4 more]; SLC6A4 [PMID 1372904, 1415574, 7537337, 7789985, 8282810, 11133510 and 4 more]; SLC6A5 [PMID 1372904, 1415574, 7537337, 7789985, 8282810, 11133510 and 4 more]; SLC6A6 [PMID 1324004, 1372904, 1415574, 2206910, 7537337, 7789985 and 11 more]; SLC6A7 [PMID 1372904, 1415574, 7537337, 7789985, 8282810, 11133510 and 4 more].
SLC5A10 catalyses a step that follows the step catalysed by SLC6A8 [PMID 1372904, 1415574, 7537337, 7789985, 8282810, 11133510 and 4 more]; SLC7A1 [PMID 1348489, 1372904, 1376926, 1415574, 7534987, 7537337 and 18 more]; SLC7A2 [PMID 1348489, 1372904, 1376926, 1415574, 7534987, 7537337 and 18 more]; SLC7A3 [PMID 1348489, 1372904, 1376926, 1415574, 7534987, 7537337 and 18 more]; SLC7A5 [PMID 1372904, 1415574, 7537337, 7789985, 8282810, 11133510 and 5 more]; SLC7A6 [PMID 1372904, 1415574, 7537337, 7789985, 8282810, 11133510 and 7 more]; SLC7A7 [PMID 1372904, 1415574, 7537337, 7789985, 8282810, 11133510 and 6 more]; SLC7A9 [PMID 1372904, 1415574, 7537337, 7789985, 8282810, 11133510 and 4 more]; SLC8A2 [PMID 1372904, 1415574, 2484986, 7537337, 7789985, 8282810 and 5 more]; SLC9A1 [PMID 1372904, 1415574, 2536298, 2581505, 7537337, 7631746 and 12 more]; SLC9A2 [PMID 1372904, 1415574, 2536298, 2581505, 7537337, 7631746 and 12 more]; SLC9A3 [PMID 1372904, 1415574, 2536298, 2581505, 7537337, 7631746 and 12 more]; SLC9A4 [PMID 1372904, 1415574, 2536298, 2581505, 7537337, 7631746 and 12 more]; SLC9A7 [PMID 1372904, 1415574, 7537337, 7789985, 8282810, 11133510 and 5 more]; SLC9A8 [PMID 1372904, 1415574, 7537337, 7789985, 8282810, 11133510 and 5 more]; TREH [PMID 1372904, 1415574, 7537337, 7789985, 8282810, 9427547 and 5 more].
SLC5A10 catalyses a step that precedes the step catalysed by ACO1 [PMID 1372904, 1415574, 7061426, 7150652, 7537337, 7789985 and 7 more]; ACO2 [PMID 1372904, 1415574, 7061426, 7150652, 7537337, 7789985 and 7 more]; ACSL1 [PMID 1372904, 1415574, 7061426, 7150652, 7537337, 7789985 and 7 more]; ACSL3 [PMID 1372904, 1415574, 7061426, 7150652, 7537337, 7789985 and 7 more]; ACSL4 [PMID 1372904, 1415574, 7061426, 7150652, 7537337, 7789985 and 7 more]; ACSL5 [PMID 1372904, 1415574, 7061426, 7150652, 7537337, 7789985 and 7 more]; AKR1A1 [PMID 1372904, 1415574, 7537337, 7789985, 8282810, 9823300 and 5 more]; AKR1B1 [PMID 1372904, 1415574, 7537337, 7789985, 8282810, 9823300 and 5 more]; AKR7A2 [PMID 1372904, 1415574, 7537337, 7789985, 8282810, 9823300 and 5 more]; AMY1A [PMID 385176, 890964, 1372904, 1415574, 7537337, 7789985 and 6 more]; AMY1B [PMID 385176, 890964, 1372904, 1415574, 7537337, 7789985 and 6 more]; AMY1C [PMID 385176, 890964, 1372904, 1415574, 7537337, 7789985 and 6 more]; AMY2A [PMID 385176, 890964, 1372904, 1415574, 7537337, 7789985 and 6 more]; AMY2B [PMID 385176, 890964, 1372904, 1415574, 7537337, 7789985 and 6 more]; ATP1A1 [PMID 1372904, 1415574, 2430951, 2477373, 2559024, 2838329 and 20 more]; ATP1A2 [PMID 1372904, 1415574, 2430951, 2477373, 2559024, 2838329 and 20 more]; ATP1A3 [PMID 1372904, 1415574, 2430951, 2477373, 2559024, 2838329 and 20 more]; ATP1A4 [PMID 1372904, 1415574, 2430951, 2477373, 2559024, 2838329 and 20 more]; ATP1B1 [PMID 1372904, 1415574, 2430951, 2477373, 2559024, 2838329 and 20 more]; ATP1B2 [PMID 1372904, 1415574, 2430951, 2477373, 2559024, 2838329 and 20 more]; ATP1B3 [PMID 1372904, 1415574, 2430951, 2477373, 2559024, 2838329 and 20 more]; ATP1B4 [PMID 1372904, 1415574, 7537337, 7789985, 8282810, 8833915 and 6 more]; CLTRN [PMID 1372904, 1415574, 7537337, 7789985, 8282810, 11133510 and 8 more]; FASN [PMID 1372904, 1415574, 3109378, 7537337, 7789985, 8282810 and 4 more]; HK1 [PMID 1372904, 1415574, 7537337, 7789985, 8282810, 11133510 and 3 more].
SLC5A10 catalyses a step that precedes the step catalysed by HK2 [PMID 1372904, 1415574, 7537337, 7789985, 8282810, 11133510 and 3 more]; HK3 [PMID 1372904, 1415574, 7537337, 7789985, 8282810, 11133510 and 3 more]; HKDC1 [PMID 1372904, 1415574, 7537337, 7789985, 8282810, 11133510 and 3 more]; LYZL1 [PMID 385176, 890964, 1372904, 1415574, 7537337, 7789985 and 6 more]; RRM1 [PMID 1324004, 1372904, 1415574, 2206910, 7537337, 7789985 and 11 more]; RRM2 [PMID 1324004, 1372904, 1415574, 2206910, 7537337, 7789985 and 11 more]; RRM2B [PMID 1324004, 1372904, 1415574, 2206910, 7537337, 7789985 and 11 more]; SLC10A2 [PMID 1372904, 1415574, 6469982, 7537337, 7592981, 7789985 and 9 more]; SLC12A1 [PMID 1372904, 1415574, 7537337, 7629105, 7789985, 8282810 and 8 more]; SLC12A3 [PMID 1372904, 1415574, 7537337, 7789985, 8282810, 8528245 and 7 more]; SLC13A1 [PMID 1372904, 1415574, 7537337, 7789985, 8282810, 10811962 and 5 more]; SLC13A2 [PMID 1372904, 1415574, 7537337, 7789985, 8282810, 8946005 and 7 more]; SLC13A3 [PMID 1372904, 1415574, 7537337, 7789985, 8282810, 10099705 and 5 more]; SLC13A4 [PMID 1372904, 1415574, 7537337, 7789985, 8282810, 10535998 and 5 more]; SLC13A5 [PMID 1372904, 1415574, 7537337, 7789985, 8282810, 8946005 and 7 more]; SLC17A1 [PMID 1372904, 1415574, 7537337, 7789985, 8282810, 8815811 and 7 more]; SLC17A2 [PMID 1372904, 1415574, 7537337, 7789985, 8282810, 8815811 and 7 more]; SLC17A3 [PMID 1372904, 1415574, 7537337, 7789985, 8282810, 8815811 and 9 more]; SLC17A4 [PMID 1372904, 1415574, 7537337, 7789985, 8282810, 8815811 and 7 more]; SLC1A1 [PMID 1372904, 1415574, 7537337, 7789985, 8282810, 11133510 and 4 more]; SLC1A2 [PMID 1372904, 1415574, 7537337, 7789985, 8282810, 11133510 and 4 more]; SLC1A4 [PMID 1372904, 1415574, 7537337, 7789985, 8282810, 11133510 and 6 more]; SLC1A5 [PMID 1372904, 1415574, 7537337, 7789985, 8282810, 11133510 and 4 more]; SLC1A6 [PMID 1372904, 1415574, 7537337, 7789985, 8282810, 11133510 and 4 more]; SLC1A7 [PMID 1372904, 1415574, 7537337, 7789985, 8282810, 11133510 and 4 more].
SLC5A10 catalyses a step that precedes the step catalysed by SLC20A1 [PMID 1372904, 1415574, 7537337, 7789985, 8282810, 8815811 and 7 more]; SLC22A5 [PMID 1372904, 1415574, 7537337, 7789985, 8282810, 10747860 and 10 more]; SLC23A1 [PMID 1372904, 1415574, 7537337, 7789985, 8282810, 10471399 and 11 more]; SLC24A2 [PMID 1372904, 1415574, 7537337, 7789985, 8282810, 9478004 and 9 more]; SLC24A3 [PMID 1372904, 1415574, 7537337, 7789985, 8282810, 9478004 and 9 more]; SLC25A20 [PMID 1372904, 1415574, 7537337, 7789985, 8282810, 10823827 and 4 more]; SLC27A2 [PMID 1372904, 1415574, 7061426, 7150652, 7537337, 7789985 and 10 more]; SLC27A3 [PMID 1372904, 1415574, 7537337, 7789985, 8282810, 9878842 and 6 more]; SLC27A4 [PMID 1372904, 1415574, 7537337, 7789985, 8282810, 9878842 and 6 more]; SLC27A5 [PMID 1372904, 1415574, 7537337, 7789985, 8282810, 10479480 and 6 more]; SLC28A2 [PMID 1372904, 1415574, 7537337, 7789985, 8282810, 11133510 and 4 more]; SLC28A3 [PMID 1372904, 1415574, 7537337, 7789985, 8282810, 11133510 and 4 more]; SLC2A1 [PMID 1372904, 1415574, 1701966, 2182619, 2656669, 3103217 and 33 more]; SLC2A10 [PMID 1372904, 1415574, 1701966, 2182619, 2656669, 3103217 and 32 more]; SLC2A11 [PMID 1372904, 1415574, 1701966, 2182619, 2656669, 3103217 and 32 more]; SLC2A12 [PMID 1372904, 1415574, 1701966, 2182619, 2656669, 3103217 and 32 more]; SLC2A14 [PMID 1372904, 1415574, 1701966, 2182619, 2656669, 3103217 and 32 more]; SLC2A2 [PMID 1372904, 1415574, 1701966, 2182619, 2656669, 3103217 and 32 more]; SLC2A3 [PMID 1372904, 1415574, 1701966, 2182619, 2656669, 3103217 and 32 more]; SLC2A4 [PMID 1372904, 1415574, 1701966, 2182619, 2656669, 3103217 and 32 more]; SLC2A6 [PMID 1372904, 1415574, 1701966, 2182619, 2656669, 3103217 and 32 more]; SLC2A7 [PMID 1372904, 1415574, 1701966, 2182619, 2656669, 3103217 and 32 more]; SLC2A8 [PMID 1372904, 1415574, 1701966, 2182619, 2656669, 3103217 and 32 more]; SLC2A9 [PMID 1372904, 1415574, 1701966, 2182619, 2656669, 3103217 and 32 more]; SLC34A2 [PMID 1372904, 1415574, 7537337, 7789985, 8282810, 8815811 and 7 more].
SLC5A10 catalyses a step that precedes the step catalysed by SLC34A3 [PMID 1372904, 1415574, 7537337, 7789985, 8282810, 8815811 and 7 more]; SLC38A1 [PMID 1348489, 1372904, 1376926, 1415574, 7534987, 7537337 and 18 more]; SLC38A2 [PMID 1348489, 1372904, 1415574, 7534987, 7537337, 7789985 and 16 more]; SLC38A3 [PMID 1372904, 1415574, 7537337, 7789985, 8282810, 10823827 and 6 more]; SLC38A4 [PMID 1348489, 1372904, 1376926, 1415574, 7534987, 7537337 and 18 more]; SLC38A5 [PMID 1372904, 1415574, 7537337, 7789985, 8282810, 10823827 and 6 more]; SLC3A1 [PMID 1372904, 1415574, 7537337, 7789985, 8282810, 11133510 and 4 more]; SLC3A2 [PMID 1348489, 1372904, 1376926, 1415574, 7534987, 7537337 and 18 more]; SLC4A10 [PMID 1372904, 1415574, 7537337, 7789985, 8282810, 11133510 and 4 more]; SLC4A7 [PMID 1372904, 1415574, 7537337, 7789985, 8282810, 9235899 and 16 more]; SLC4A8 [PMID 1372904, 1415574, 7537337, 7789985, 8282810, 11133510 and 4 more]; SLC5A1 [PMID 1372904, 1415574, 2490366, 7537337, 7789985, 8063771 and 14 more]; SLC5A11 [PMID 1372904, 1415574, 7537337, 7789985, 8282810, 11133510 and 5 more]; SLC5A3 [PMID 1372904, 1415574, 2490366, 7537337, 7789985, 8063771 and 14 more]; SLC5A5 [PMID 1372904, 1415574, 2490366, 7537337, 7789985, 8063771 and 12 more]; SLC5A7 [PMID 1372904, 1415574, 7537337, 7789985, 8282810, 11027560 and 6 more]; SLC5A9 [PMID 1372904, 1415574, 7537337, 7789985, 8282810, 11133510 and 4 more]; SLC6A1 [PMID 1372904, 1415574, 7537337, 7789985, 8282810, 11133510 and 4 more]; SLC6A11 [PMID 1372904, 1415574, 7537337, 7789985, 8282810, 11133510 and 4 more]; SLC6A12 [PMID 1372904, 1415574, 7537337, 7789985, 8282810, 11133510 and 4 more]; SLC6A13 [PMID 1372904, 1415574, 7537337, 7789985, 8282810, 11133510 and 4 more]; SLC6A14 [PMID 1348489, 1372904, 1376926, 1415574, 7534987, 7537337 and 21 more]; SLC6A2 [PMID 1372904, 1415574, 7537337, 7789985, 8282810, 11133510 and 4 more]; SLC6A20 [PMID 1372904, 1415574, 7537337, 7789985, 8282810, 11133510 and 8 more]; SLC6A3 [PMID 1372904, 1415574, 7537337, 7789985, 8282810, 11133510 and 4 more].
SLC5A10 catalyses a step that precedes the step catalysed by SLC6A4 [PMID 1372904, 1415574, 7537337, 7789985, 8282810, 11133510 and 4 more]; SLC6A5 [PMID 1372904, 1415574, 7537337, 7789985, 8282810, 11133510 and 4 more]; SLC6A6 [PMID 1324004, 1372904, 1415574, 2206910, 7537337, 7789985 and 11 more]; SLC6A7 [PMID 1372904, 1415574, 7537337, 7789985, 8282810, 11133510 and 4 more]; SLC6A8 [PMID 1372904, 1415574, 7537337, 7789985, 8282810, 11133510 and 4 more]; SLC7A1 [PMID 1348489, 1372904, 1376926, 1415574, 7534987, 7537337 and 18 more]; SLC7A2 [PMID 1348489, 1372904, 1376926, 1415574, 7534987, 7537337 and 18 more]; SLC7A3 [PMID 1348489, 1372904, 1376926, 1415574, 7534987, 7537337 and 18 more]; SLC7A5 [PMID 1372904, 1415574, 7537337, 7789985, 8282810, 11133510 and 5 more]; SLC7A6 [PMID 1372904, 1415574, 7537337, 7789985, 8282810, 11133510 and 7 more]; SLC7A7 [PMID 1372904, 1415574, 7537337, 7789985, 8282810, 11133510 and 6 more]; SLC7A9 [PMID 1372904, 1415574, 7537337, 7789985, 8282810, 11133510 and 4 more]; SLC8A2 [PMID 1372904, 1415574, 2484986, 7537337, 7789985, 8282810 and 5 more]; SLC9A1 [PMID 1372904, 1415574, 2536298, 2581505, 7537337, 7631746 and 12 more]; SLC9A2 [PMID 1372904, 1415574, 2536298, 2581505, 7537337, 7631746 and 12 more]; SLC9A3 [PMID 1372904, 1415574, 2536298, 2581505, 7537337, 7631746 and 12 more]; SLC9A4 [PMID 1372904, 1415574, 2536298, 2581505, 7537337, 7631746 and 12 more]; SLC9A7 [PMID 1372904, 1415574, 7537337, 7789985, 8282810, 11133510 and 7 more]; SLC9A8 [PMID 1372904, 1415574, 7537337, 7789985, 8282810, 11133510 and 6 more].
SLC5A10 controls transport of the chemical D-glucopyranose [PMID 1372904, 1415574, 7537337, 7789985, 8282810, 11133510 and 3 more]; Sodium [PMID 1372904, 1415574, 7537337, 7789985, 8282810, 11133510 and 3 more].